Organism: Arabidopsis thaliana
Source: GreenCells
Tissue: floral abscission zone

Markers from single-cell data (lncRNA) (13):
- ATHA_LNC000596
- STRG.10968
- STRG.5933
- ATHA_LNC000532
- STRG.2890
- AT3G06355 (ncRNA)
- STRG.7041
- ATHA_LNC000568
- AT1G25098 (ncRNA)
- STRG.21711
- STRG.10384
- ATHA_LNC000647
- STRG.6642

Cell type: Vascular subtype 1, floral abscission zone
